An enzyme

[Reaction]
- CTP + phosphonoformate = CMP-5'-phosphonoformate + diphosphate

[Reactions in KEGG]
- Phosphonoformate + CTP <=> Phosphonoformyl-CMP + Diphosphate (R08867)

[Substrates]
- CTP; phosphonoformate

[Products]
- CMP-5'-phosphonoformate; diphosphate

[Pathways]
- Phosphonate and phosphinate metabolism (map00440)
- Biosynthesis of secondary metabolites (map01110)

Name of this enzyme: phosphonoformate cytidylyltransferase
EC 2.7.7.93
Class: Transferases > Transferring phosphorus-containing groups > Nucleotidyltransferases
Systematic name: CTP:phosphonoformate cytidylyltransferase
Also called: phpF (gene name)

[Comment]
- The enzyme, characterized from the bacterium Streptomyces viridochromogenes, participates in the biosynthesis of the herbicide antibiotic bialaphos. The enzyme from the bacterium Kitasatospora phosalacinea participates in the biosynthesis of the related compound phosalacine. Both compounds contain the nonproteinogenic amino acid L-phosphinothricin that acts as a potent inhibitor of EC 6.3.1.2, glutamine synthetase.

[Orthologs]
- phosphonoformate cytidylyltransferase (phpF, K12908)

[History]
- EC 2.7.7.93 created 2016

[References]
- Blodgett JA et al. Unusual transformations in the biosynthesis of the antibiotic phosphinothricin tripeptide. Nat Chem Biol 3:480-5 (2007) PMID:17632514
